One lipid class (a kind of Isogloboside), from SwissLipids.
SMILES: O([C@@H]1[C@H](O[C@@H](OC[C@@H]([C@@H](*)O)NC(=O)*)[C@@H]([C@H]1O)CO)CO)[C@@H]2O[C@@H]([C@@H]([C@@H]([C@H]2O)O[C@H]3O[C@@H]([C@@H]([C@@H]([C@H]3O)O[C@H]4[C@@H]([C@H]([C@H]([C@@H](CO)O4)O)O)NC(C)=O)O)CO)O)CO

This is Isogloboside iGb4Cer.